Kyoto Encyclopedia of Genes and Genomes pathway analysis in SK-BR-3 vs
Identification of new cancer stem cell markers and signaling pathways in HER-2-positive breast cancer by transcriptome sequencing. Lu Feng, et al. Int J Oncol. 2019 Nov;55(5):1003-1018. PMC6776190, Figure 7

Kyoto Encyclopedia of Genes and Genomes pathway analysis in SK-BR-3 vs. MDA-MB-231 cells. Detailed information of the Wnt signaling pathway. The Wnt inhibitor Wif-1 and transcriptional repressor of the Wnt pathway Groucho were upregulated in SK-BR-3 cells. In addition, Dkk, LRP5/6, β-catenin and Axin were downregulated in SK-BR-3 cells. In this , , and upregulated genes in SK-BR-3 cells are marked in red, whereas downregulated genes in SK-BR-3 cells are marked in green. Unaltered genes are marked in grey.

Candidate Homo sapiens genes, from OCR of the figure and alias matching: CTNNB1, APC, LRP6, LRP5
